MNXR152110: liquiritigenin,[reduced NADPH---hemoprotein reductase]:oxygen oxidoreductase (hydroxylating, aryl migration)

Reaction: (2S)-liquiritigenin + [Reduced NADPH---hemoprotein reductase] + O2 = (2R,3S)-2,4',7-trihydroxyisoflavanone + [Oxidized NADPH---hemoprotein reductase] + H2O
Not balanced or not checked.
EC numbers: 1.14.14.87 (2-hydroxyisoflavanone synthase)

The same reaction in each source database:
- KEGG R07777 (liquiritigenin,[reduced NADPH---hemoprotein reductase]:oxygen oxidoreductase (hydroxylating, aryl migration)): Liquiritigenin + Oxygen + [Reduced NADPH---hemoprotein reductase] <=> 2,7,4'-Trihydroxyisoflavanone + H2O + [Oxidized NADPH---hemoprotein reductase]
